Curated chemical-gene interactions, Comparative Toxicogenomics Database
Organism: Homo sapiens

Effects on cell and tissue processes:
- the compound affects voltage-gated sodium channel activity, in Mesencephalon, Neural Stem Cells, Cell Line, Intracellular Space (PMID 33269408)

Compound: ICA-121431 (MeSH C583593)
